Organism: Arabidopsis thaliana
Source: GreenCells
Tissue: seed

Markers from single-cell data (lncRNA) (216):
- AT2G08085
- STRG.305
- AT2G08090
- AT5G05895
- STRG.12166
- STRG.20770
- STRG.1700
- STRG.20438
- AT4G03595
- STRG.3475
- ATHA_LNC000427
- AT3G06025
- STRG.18126
- STRG.6669
- STRG.6715
- STRG.15897
- STRG.20059
- STRG.12759
- STRG.10384
- AT2G04575
- AT5G02335
- STRG.13025
- STRG.12450
- AT4G05965
- AT1G06567
- STRG.8675
- AT5G04925 (ncRNA)
- AT2G06305 (ncRNA)
- AT1G04287
- AT1G04407
- AT2G09530
- AT3G01735
- AT1G08553
- AT2G08430
- AT1G07023
- STRG.23251
- STRG.6085
- ATHA_LNC000051
- STRG.322
- ATHA_LNC000652
- AT5G09475
- ATHA_LNC000343
- AT5G09465
- ATHA_LNC000667
- AT3G06205
- ATHA_LNC000068
- AT5G04065
- STRG.12430
- AT1G06733
- ATHA_LNC000162
- ATHA_LNC000437
- AT3G06925
- AT3G07475
- AT3G05635
- AT1G06727
- ATHA_LNC000163
- STRG.3298
- ATHA_LNC000546
- AT5G05815 (ncRNA)
- AT3G05175
- AT5G05395
- ATHA_LNC000439
- AT3G05445
- AT1G06687
- STRG.3297
- AT1G07273
- STRG.20065
- AT5G05545
- AT5G05805
- AT1G07417
- AT1G06743
- STRG.13438
- AT5G05445
- AT1G07423 (ncRNA)
- AT1G07413
- AT5G05425
- ATHA_LNC000543
- AT3G05195 (ncRNA)
- AT1G07437
- ATHA_LNC000551
- AT5G05415
- AT5G03515
- ATHA_LNC000550
- STRG.14904
- AT5G49152
- STRG.3502
- AT3G05205
- ATHA_LNC000438
- STRG.2896
- AT5G04055 (ncRNA)
- AT5G00780
- AT5G05525
- AT1G06757
- ATHA_LNC000241
- STRG.12056
- AT1G06583
- STRG.12761
- AT1G06577
- AT3G51075
- AT5G04075
- AT2G09305
- URS000148CAC6_3702.56269
- AT3G07205
- AT3G05085
- AT3G02085 (ncRNA)
- AT4G06835
- STRG.8749
- ATHA_LNC000479
- ATHA_LNC000749
- AT3G04185
- ATHA_LNC000006
- STRG.3891
- AT1G80325 (ncRNA)
- ATHA_LNC000650
- AT1G09673
- STRG.6567
- ATHA_LNC000642
- AT3G06585
- AT2G07945
- AT5G03195
- ATHA_LNC000468
- STRG.13330
- AT3G06325
- ATHA_LNC000442
- STRG.7476
- AT1G07007
- STRG.16369
- STRG.1956
- AT2G05914
- ATHA_LNC000618
- STRG.15134
- AT1G08513
- AT5G00825
- ATHA_LNC000689
- ATHA_LNC000518
- STRG.13113
- STRG.6248
- AT5G15022
- STRG.15670
- STRG.15666
- STRG.7622
- STRG.12999
- AT5G09505
- AT1G08733
- ATHA_LNC000378
- ATHA_LNC000223
- AT1G07483
- EL0191
- STRG.6451
- AT3G59068
- AT2G04975
- AT3G05655
- AT3G27990
- AT4G07070 (ncRNA)
- ATHA_LNC000230
- STRG.13310
- AT3G02455
- AT2G08045 (ncRNA)
- STRG.12724
- ATHA_LNC000597
- STRG.7588
- STRG.13128
- STRG.10034
- STRG.12722
- AT2G42365
- STRG.20435
- ATHA_LNC000714
- AT1G15175
- STRG.9305
- STRG.9650
- ATHA_LNC000138
- STRG.14766
- AT2G04205
- AT4G09635
- STRG.9702
- AT4G05805
- STRG.10286
- STRG.5916
- AT5G09435
- AT5G09385
- AT1G06693
- AT3G03865
- AT1G05297
- AT1G06863
- AT3G06495
- STRG.6761
- AT1G06773
- AT1G07603
- AT1G09527
- AT5G04575 (ncRNA)
- AT3G05395
- AT1G04477
- AT1G09647
- AT5G01115
- ATHA_LNC000056
- AT5G09095
- AT1G04103
- AT5G16235
- STRG.17604
- STRG.19916
- STRG.17658
- STRG.9488
- STRG.6899
- AT3G03815
- STRG.23236
- ATHA_LNC000367
- STRG.17171
- AT5G03045
- STRG.14287
- ATHA_LNC000487
- STRG.19711
- STRG.18075
- ATHA_LNC000738
- AT3G05845
- ATHA_LNC000440
- AT2G21187

Cell type: PEN, seed
